# Fructose-like PTS system EIIBC component (frvB, b3899, UniProt P32154); also called Fructose-like phosphotransferase enzyme IIB component, PTS system fructose-like EIIB component, Fructose-like permease IIC component, PTS system fructose-like EIIC component

Organism: Escherichia coli K-12 MG1655
EC: 2.7.1.202
Location: Cell inner membrane; Multi-pass membrane protein
General function: Involved in sugar:hydrogen symporter activity
Specific function: The phosphoenolpyruvate-dependent sugar phosphotransferase system (sugar PTS), a major carbohydrate active -transport system, catalyzes the phosphorylation of incoming sugar substrates concomitantly with their translocation across the cell membrane

## Reactions
Protein EIIB N(pi)-phospho-L-histidine/cysteine + Sucrose => protein EIIB + sugar phosphate (PMID 22102590)
Protein N(pi)-phospho-L-histidine + Sugar <=> Protein histidine + Sugar phosphate (R03076)

## Pathways
Amino sugar and nucleotide sugar metabolism (ec00520); Ascorbate and aldarate metabolism (ec00053); Fructose and mannose metabolism (ec00051); Galactose metabolism (ec00052); Glycolysis / Gluconeogenesis (ec00010); Metabolic pathways (eco01100); Microbial metabolism in diverse environments (ec01120); Pentose phosphate pathway (ec00030); Starch and sucrose metabolism (ec00500)

## Metabolites
D-Fructose; Sucrose

## Gene Ontology
Component: cell part; integral to membrane; intrinsic to membrane; membrane; membrane part
Function: carbohydrate transmembrane transporter activity; cation transmembrane transporter activity; cation:sugar symporter activity; ion transmembrane transporter activity; protein-N(PI)-phosphohistidine-sugar phosphotransferase activity; solute:cation symporter activity; substrate-specific transmembrane transporter activity; sugar:hydrogen symporter activity; transmembrane transporter activity; transporter activity
Process: carbohydrate transport; establishment of localization; phosphoenolpyruvate-dependent sugar phosphotransferase system; transport

## References
PMID 9278503, PMID 15919996, PMID 16738553, PMID 8346018, PMID 8019415